Buclizine H1-Antihistamine Action
Source: PathBank, through Pathway Commons. Organism: Homo sapiens.
Genes (8): GNAQ, GNB1, GNG2, HRH1, ITPR1, NFKB1, PLCB1, PRKCB
Small molecules (5): 1,2-diacyl-sn-glycerol; 1-phosphatidyl-1D-myo-inositol 4,5-bisphosphate; 1D-myo-inositol 1,4,5-trisphosphate; calcium(2+); histamine
Pathway Commons derived these pairs by rule from the database's reactions. Any PMIDs belong to those reactions, and may not test the pair.

Relations between its molecules:
histamine affects HRH1 [PMID 2419744, 11238657, 12147327, 16354729, 18360087, 23333628].
1-phosphatidyl-1D-myo-inositol 4,5-bisphosphate is consumed under control of PLCB1 [PMID 11672421, 11752597, 15219998, 15343367, 17376402].
1-phosphatidyl-1D-myo-inositol 4,5-bisphosphate is used to produce 1D-myo-inositol 1,4,5-trisphosphate [PMID 7486687, 10579907, 11399424, 11672421, 11752597, 13678960 and 5 more]; 1,2-diacyl-sn-glycerol.
PLCB1 controls production of 1D-myo-inositol 1,4,5-trisphosphate [PMID 1319997, 1328213, 1708307, 2558572, 3144974, 7683662 and 35 more]; 1,2-diacyl-sn-glycerol [PMID 1333955, 1374290, 1376928, 1599430, 1644792, 1705565 and 20 more].
ITPR1 controls transport of the chemical calcium(2+) [PMID 1693919, 11413485, 12471263, 15545263, 16920709, 17429043 and 5 more].
Found in complexes with one another: GNAQ, GNB1, GNG2, HRH1 [PMID 7972043, 9238069, 10518015, 15004227, 15782186, 16099817 and 3 more].
GNAQ interacts with PLCB1 [PMID 11753430, 12193606, 16754659].
NFKB1 interacts with PRKCB.